Functions of FGF19 and the corresponding mechanisms
Minireview: Roles of Fibroblast Growth Factors 19 and 21 in Metabolic Regulation and Chronic Diseases. Fangfang Zhang, et al. Mol Endocrinol. 2015 Oct;29(10):1400-1413. PMC4588730, F2

The functions of FGF19 and the corresponding mechanisms. Endogenous FGF19 expression is induced in intestinal enterocytes by the activation of FXR/RXR heterodimers. Secreted FGF19 mediates multiple metabolic processes. On one hand, FGF19 can bind to FGFR4 in the presence of β-Klotho and activation of cAMP, followed by stimulation of bile acid filling into the gallbladder. In addition, liver is another key target organ of FGF19 that activates the SHP/CYP7A1 pathway by binding with FGFR4/β-Klotho that negatively regulates bile acid synthesis. On the other hand, by binding with FGFR1/β-Klotho, FGF19 mainly regulates glucose metabolism, including suppression of gluconeogenesis and enhancement of glucose catabolism via the inhibition of the CREB/PGC-1α pathway, and improvement of glycogen synthesis via inhibition of GS kinase (GSK) pathway. CYP7A1, cholesterol 7-a-monooxygenase; FXR, farnesoid X receptor; GSK3, GS kinase-3; RXR, retinoid X receptor; SHP, protein tyrosine phosphatase.

Candidate Homo sapiens genes, from OCR of the figure and alias matching: FGF19, FGFR4, FGFR1
